Oxygen-substrate stoichiometry in brain
Trajectories of Brain Lactate and Re-visited Oxygen-Glucose Index Calculations Do Not Support Elevated Non-oxidative Metabolism of Glucose Across Childhood. Helene Benveniste, et al. Front Neurosci. 2018;12:631. PMC6141825, F2

Oxygen-substrate stoichiometry in brain. Substrates are delivered to brain by blood where they are metabolized by brain cells that consume oxygen. Glucose (Glc) and the glucose analog fluorodeoxyglucose (FDG) are phosphorylated by hexokinase (HK) to their respective hexose-6-phosphate (P). FDG-6-P is trapped in the cell where phosphorylated, whereas Glc-6-P is further metabolized via the glycolytic pathway to a 3-carbon product that can be oxidized in mitochondria as either as pyruvate (Pyr) via pyruvate dehydrogenase (PDH) in all cells and pyruvate carboxylase (PC) in astrocytes, or as lactate (Lac) that may be taken up into mitochondria and converted to Pyr by mitochondrial lactate dehydrogenase (LDH) (see text and legend to Figure ). Glc-6-P can also enter the pentose phosphate shunt pathway (PPP) to generate NADPH for management of oxidative stress or for use in biosynthetic reactions. The PPP also generates ribulose-5-P that is a precursor for nucleic acid synthesis and intermediates are rearranged to produce fructose-6-P and glyceraldehyde-3-P that can re-enter the glycolytic pathway and fructose-6-P may recycled into the PPP. In astrocytes, Glc-6-P is also stored as glycogen. Lactate can be released from brain when non-oxidative metabolism is upregulated more than the oxidative pathways. Lactate and ketone bodies can also be taken up from blood and oxidized, particularly in suckling mammals during development, as well as during exercise and starvation, respectively, when their blood levels rise. Different substrates consume different amounts of oxygen when completely oxidized, and the relationship between total oxygen consumption and total utilization of various substrates is illustrated. The oxygen-glucose index (OGI) is based on the stoichiometry of glucose oxidation, and assumes no other substrates are metabolized. The same OGI will be obtained whether Lac or Pyr is oxidized, as long as there is no uptake of these substrates from blood. Metabolism of other substrates is taken into account by the oxygen-carbohydrate (OCI) and oxygen-carbohydrate-ketone body (OCKI) indicies. Note that Lac and Pyr are converted to glucosyl units. Ketone bodies, acetoacetate (AcAc) and β-hydroxybutyrate (BHB), are metabolized in mitochondria.

Candidate Mus musculus genes, from OCR of the figure and alias matching: Hk, pc, H20
